KIF16B (kinesin family member 16B)
Signalling relations curated in SPIKE. Organism: Homo sapiens.

Interacts with: EEA1 [PMID 17641687]